Reaction: NADH + H+ + Cob(II)yrinate a,c diamide <-> NAD+ + Cob(I)yrinate a,c diamide (SABIO-RK)